Cyanoamino acid metabolism in Pseudomonas aeruginosa UCBPP-PA14
Subsystem of Pseudomonas aeruginosa PA14 (BioModels MODEL2205090001), a genome-scale metabolic model of Pseudomonas aeruginosa UCBPP-PA14. It holds 4 reactions and 8 genes.
The model assigns no subsystems; reactions are grouped by the KEGG pathway of their KEGG reaction, so a group may be only a fragment of its pathway.

- L-Asparagine + H2O => L-Aspartate + Ammonium in the cytosol. L-asparaginase (EC 3.5.1.38, 3.5.1.1, 3.5.5.4), encoded by PA14_35440. Rhea 21016, 21017; KEGG R00485; MetaNetX MNXR96056.
- L-Serine + 5,6,7,8-Tetrahydrofolate <=> Glycine + H2O + 5,10-Methylenetetrahydrofolate in the cytosol. Glycine hydroxymethyltransferase, reversible (EC 2.1.2.1), encoded by PA14_71460 or PA14_33010 or PA14_60890. Rhea 15481, 15482; KEGG R00945; MetaNetX MNXR100142.
- Glycine + 2 pyocyanin <=> CO2 + HCN + 2 reduced pyocyanin in the cytosol. rxn11546 (EC 1.4.99.5), encoded by PA14_36330 and PA14_36320 and PA14_36310.
- L-Asparagine + H2O => L-Aspartate + Ammonium in the periplasm. L-asparaginase (EC 3.5.1.1, 3.5.1.38, 3.5.5.4), encoded by PA14_46970. Rhea 21016, 21017; KEGG R00485; MetaNetX MNXR96056.

Genes: PA14_35440, PA14_71460, PA14_33010, PA14_60890, PA14_46970, PA14_36330, PA14_36320, PA14_36310